Relations of Homo sapiens BAGE5 in Comparative Toxicogenomics Database, through Pathway Commons

BAGE5 is affected by aflatoxin B1 [PMID 27153756]; cadmium dichloride [PMID 26472689]; valproic acid [PMID 29154799].